Automatic matches of the figure's words to Homo sapiens gene names (unchecked): TLR9, CD14, TNIP1, NFKBIA, TRAF6, TRAF3, TRIM3, TBK1, IRF3, ATF2

Caption: A negative feedback cross talk between PI3Kα/Akt and NF-κB signaling pathway by a local brief stimulation of TLR9, a potent preconditioning tool for programming the subsequent responses to I/R injuries and stimulation by TLR2, TLR4, or TLR5 ligands. TLR9 ligation with CpG-DNA leads to receptor tyrosine phosphorylation and subsequent activation of the p85 subunit of PI3K. The PI3K-α/Akt pathway is subsequently activated in response to TLR9 ligation. Activation of PI3K/Akt pathway protects cells against apoptosis, through up-regulation of the NF-κB pathway inhibitors TNFAIP3/TNIP1/NFKBIA/TRIM30. TLR9 agonist activates both NF-κB and PI3K/Akt signaling pathway. TLR moderate activation directs to PI3K/Akt pathway through up-regulating NF-κB pathway inhibitors TNFAIP3, its associated protein TNIP1, NFKBIA, and also an additional inhibitor TRIM30a, to inhibit inflammatory pathway. Activation of PI3K/Akt signaling protects cells against apoptosis, through further up-regulation of the NF-κB pathway inhibitors TNFAIP3/TNIP1/NFKBIA/TRIM3. TLR9 signaling acts as a dominant activator of the isoform PI3Kα-Akt pathway during I/R injury and in the preconditioning mechanism
Paper: Cross talk of the first-line defense TLRs with PI3K/Akt pathway, in preconditioning therapeutic approach. Fatemeh Pourrajab, et al. Mol Cell Ther. 2015;3:4. PMC4456045, F3
Pathway figure: Negative feedback cross talk between PI3KA/Akt and NFKB signaling pathway by a local brief stimulation of TLR9, a potent preconditioning tool for programming the subsequent responses to I/R injuries and stimulation by TLR2, TLR4, or TLR5 ligands
